L-histidine biosynthesis in Clostridium botulinum (strain Alaska E43 / Type E3)

Class: Amino-acid biosynthesis

Sub-pathway: L-histidine from 5-phospho-alpha-D-ribose 1-diphosphate
Step 3 of 9: Phosphoribosyl-AMP cyclohydrolase, gene hisI (CLH_2624), UniProt B2UX19, EC 3.5.4.19
  1-(5-phospho-beta-D-ribosyl)-5'-AMP + H2O = 1-(5-phospho-beta-D-ribosyl)-5-[(5-phospho-beta-D-ribosylamino)methylideneamino]imidazole-4-carboxamide [RHEA:20049]
  Cofactors: Mg(2+), Zn(2+)
  Location: Cytoplasm
  Function: Catalyzes the hydrolysis of the adenine ring of phosphoribosyl-AMP.
  Evidence for the pathway: by sequence model
Step 4 of 9: 1-(5-phosphoribosyl)-5-[(5-phosphoribosylamino)methylideneamino] imidazole-4-carboxamide isomerase, gene hisA (CLH_2626), UniProt B2UX21, EC 5.3.1.16
  1-(5-phospho-beta-D-ribosyl)-5-[(5-phospho-beta-D-ribosylamino)methylideneamino]imidazole-4-carboxamide = 5-[(5-phospho-1-deoxy-D-ribulos-1-ylimino)methylamino]-1-(5-phospho-beta-D-ribosyl)imidazole-4-carboxamide [RHEA:15469]
  Location: Cytoplasm
  Evidence for the pathway: by sequence model
Step 5 of 9: Imidazole glycerol phosphate synthase subunit HisF, gene hisF (CLH_2625), UniProt B2UX20, EC 4.3.2.10
  5-[(5-phospho-1-deoxy-D-ribulos-1-ylimino)methylamino]-1-(5-phospho-beta-D-ribosyl)imidazole-4-carboxamide + L-glutamine = D-erythro-1-(imidazol-4-yl)glycerol 3-phosphate + 5-amino-1-(5-phospho-beta-D-ribosyl)imidazole-4-carboxamide + L-glutamate + H(+) [RHEA:24793]
  Location: Cytoplasm
  Function: IGPS catalyzes the conversion of PRFAR and glutamine to IGP, AICAR and glutamate. The HisF subunit catalyzes the cyclization activity that produces IGP and AICAR from PRFAR using the ammonia provided by the HisH subunit.
  Evidence for the pathway: by sequence model
Step 6 of 9: Imidazoleglycerol-phosphate dehydratase, gene hisB (CLH_2628), UniProt B2UX23, EC 4.2.1.19
  D-erythro-1-(imidazol-4-yl)glycerol 3-phosphate = 3-(imidazol-4-yl)-2-oxopropyl phosphate + H2O [RHEA:11040]
  Location: Cytoplasm
  Evidence for the pathway: by sequence model
